Quinaldine: biotransformation pathway (enviPath, EAWAG-BBD)

Quinaldine (2-methylquinoline) is a derivative of the heterocyclic compound quinoline. It can be extracted from coal tar, prepared from aniline and paraldehyde (Skraup synthesis), or from aniline and crotonaldehyde (Doebner-von Miller Variation of the Skraup synthesis). It is harmful if swallowed or absorbed through the skin and may cause burns when in contact with skin or eyes. Quinaldine can be utilized by Arthrobacter nitroguajacolicus Ru61a (formerly Arthrobacter ilicis) as a sole source of carbon and energy ([http://www.ncbi.nlm.nih.gov/pubmed/17337569|Katja Parschat et al., 2007]). The upper pathway involves the conversion of quinaldine to anthranilate via a gene cluster encoding quinaldine 4-oxidase (Qox) ([http://www.ncbi.nlm.nih.gov/pubmed/12730200|Parschat et al., 2003]), 1H-4-oxoquinaldine 3-monooxygenase (Moq), a 2,4-dioxygenase (Hod) catalyzing heterocyclic ring cleavage of 1H-3-hydroxy-4-oxoquinaldine to carbon monoxide and N-acetylanthranilate ([http://www.ncbi.nlm.nih.gov/pubmed/16187153|Frerichs-Deeken et al., 2005]), and an aryl-acylamidase that forms anthranilate and acetate. The lower pathway involves the mineralization of anthranilate via catechol formation and ortho ring cleavage. The conjugative linear plasmid pAL1 in A. nitroguajacolicus Ru61a was found to contain the gene cluster responsible for the conversion of quinaldine to anthranilate ([http://www.ncbi.nlm.nih.gov/pubmed/15699198|Overhage et al., 2005]). It has also been reported in many Streptomyces spp., several Rhodococci and Mycobacteria, Planobispora rosea, the plant pathogen Clavibacter michiganensis, and a Terrabacter sp.